DPM1 (dolichyl-phosphate mannosyltransferase polypeptide 1, catalytic subunit)
Signalling relations curated in SPIKE. Organism: Homo sapiens.

Interacts with: TNFRSF14 (Y2H) [PMID 17145710]; MAGED1 (Y2H) [PMID 17145710]; TSC22D1 (Y2H) [PMID 17145710]; ILK (Y2H) [PMID 17145710]; PTP4A3 (Y2H) [PMID 17145710]; BRF2 (Y2H) [PMID 17145710, 17353931]; PHLDA3 (Y2H) [PMID 17145710]; ZBTB16 (IP) [PMID 16169070]; CIAO1 (Y2H) [PMID 17145710]